Organism: Bacillus subtilis 168
Source: SubtiWiki

Genes in order:
1. yjcL (BSU_11900): unknown
2. yjcK (BSU_11890): unknown

Operon: yjcL to yjcK operon
